Protein lipoylation via exogenous pathway in Yersinia pestis

Class: Protein modification

Sub-pathway: protein N(6)-(lipoyl)lysine from lipoate
Step 1 of 2: Lipoate-protein ligase A, gene lplA (YPO2414), UniProt Q8ZDY2, EC 6.3.1.20
  L-lysyl-[lipoyl-carrier protein] + (R)-lipoate + ATP = N(6)-[(R)-lipoyl]-L-lysyl-[lipoyl-carrier protein] + AMP + diphosphate + H(+) [RHEA:49288]
  Location: Cytoplasm
  Function: Catalyzes both the ATP-dependent activation of exogenously supplied lipoate to lipoyl-AMP and the transfer of the activated lipoyl onto the lipoyl domains of lipoate-dependent enzymes.
  Evidence for the pathway: by sequence model
Step 2 of 2: Lipoate-protein ligase A, gene lplA (YPO2414), UniProt Q8ZDY2, EC 6.3.1.20
  L-lysyl-[lipoyl-carrier protein] + (R)-lipoate + ATP = N(6)-[(R)-lipoyl]-L-lysyl-[lipoyl-carrier protein] + AMP + diphosphate + H(+) [RHEA:49288]
  Location: Cytoplasm
  Evidence for the pathway: by sequence model
